COX6C: pathway-derived functional interactions
Reactome functional interaction network. Organism: Homo sapiens.

COX6C inhibits (-) and is acted on by [activation, inhibition] HIGD1C.
COX6C is acted on by [activation] HIGD1A, HIGD2A, RAB5IF.
COX6C is acted on by [catalysis, same complex, shared input] COA3.
COX6C is acted on by [catalysis] COA5, COQ10A, COQ10B, COX11, COX15, COX16, COX19, SCO1, SCO2.
COX6C is functionally linked, without direction, to [catalysis, inhibition] CYCS.
COX6C is functionally linked, without direction, to [same complex, same reaction, shared input] COX6A1, COX6A2, COX6B1, COX6B2, COX7A1, COX7A2, COX7A2L, COX7B, COX7C, COX8A, COX8C, MT-CO1, MT-CO2, MT-CO3, NDUFA4.
COX6C is functionally linked, without direction, to [same complex, same reaction] COX4I1, COX4I2, COX5A, COX5B.
COX6C is functionally linked, without direction, to [same complex, shared input] CMC1, COA1, COX14, SMIM20, SURF1.
COX6C is functionally linked, without direction, to [same complex] TIMM21.
COX6C is functionally linked, without direction, to [same reaction] PET100, PET117, PNKD, TACO1, TMEM223.
COX6C is functionally linked, without direction, to [shared input] COX17.